ANKRD35 (Homo sapiens): relations recorded in Comparative Toxicogenomics Database
Gene-to-gene relations here were derived automatically, often by joining two papers through a shared chemical. They need not mean that one gene acts on the other.

ANKRD35 has its expression controlled by NOG [PMID 27188386]; PPARA [PMID 19710929].
ANKRD35 is affected by 1-chloro-2,4-dinitrobenzene; 17beta-estradiol [PMID 20660070, 31614463]; CGP 52608 [PMID 28238834]; S-(1,2-dichlorovinyl)-L-cysteine [PMID 35811015]; aflatoxin B1 [PMID 27153756]; aristolochic acid A [PMID 33212167]; butanal [PMID 26079696]; carbamazepine [PMID 25979313]; dorsomorphin [PMID 27188386]; entinostat [PMID 27188386]; lipopolysaccharide [PMID 35811015]; nickel atom [PMID 24768652, 25583101]; phenylmercury acetate [PMID 26272509, 27188386]; pirinixic acid [PMID 19710929]; progesterone [PMID 20660070, 21540246]; rotenone [PMID 29955902]; thimerosal [PMID 27188386]; trichostatin A [PMID 24935251, 28542535]; valproic acid [PMID 23179753, 25979313, 28001369, 29154799].
ANKRD35 is in a complex with RORA.